Target: DESI1
Organism: Homo sapiens
Identifier: Q6ICB0
Protein name: Desumoylating isopeptidase 1

Regulation collected from pathway and interaction resources:
Binding partners, no direction known: CDIP1 [HuRI, IntAct; PMID 32296183]; UBA52 [HuRI, IntAct; PMID 32296183]

Intercellular roles and location: intracellular